MNXR141264: caffeoyl-CoA:3-(3,4-dihydroxyphenyl)lactate 2'-O-caffeoyltransferase

Reaction: (E)-caffeoyl-CoA (MNXM1369521) + (2R)-3-(3,4-dihydroxyphenyl)lactate (MNXM2781) = CoA (MNXM727276) + (R)-rosmarinate (MNXM731509)
Mass and charge balanced.
Compounds:
- (E)-caffeoyl-CoA (MNXM1369521; chebi:87136), C30H38N7O19P3S, charge -4, SMILES CC(C)(COP(=O)([O-])OP(=O)([O-])OC[C@H]1O[C@@H](N2C=NC3=C2N=CN=C3N)[C@H](O)[C@@H]1OP(=O)([O-])[O-])[C@@H](O)C(=O)NCCC(=O)NCCSC(=O)/C=C/C1=CC=C(O)C(O)=C1
- (2R)-3-(3,4-dihydroxyphenyl)lactate (MNXM2781; chebi:71492), C9H9O5, charge -1, SMILES O=C([O-])[C@H](O)CC1=CC(O)=C(O)C=C1
- CoA (MNXM727276; chebi:57287), C21H32N7O16P3S, charge -4, SMILES CC(C)(COP(=O)([O-])OP(=O)([O-])OC[C@H]1O[C@@H](N2C=NC3=C2N=CN=C3N)[C@H](O)[C@@H]1OP(=O)([O-])[O-])[C@@H](O)C(=O)NCCC(=O)NCCS
- (R)-rosmarinate (MNXM731509; chebi:71493), C18H15O8, charge -1, SMILES O=C(/C=C/C1=CC=C(O)C(O)=C1)O[C@H](CC1=CC(O)=C(O)C=C1)C(=O)[O-]
EC numbers: 2.3.1.140 (rosmarinate synthase)

The same reaction in each source database:
- KEGG R03374 (caffeoyl-CoA:3-(3,4-dihydroxyphenyl)lactate 2'-O-caffeoyltransferase): Caffeoyl-CoA + (R)-3-(3,4-Dihydroxyphenyl)lactate <=> CoA + Rosmarinate
- MetaCyc RXN-7633: (R)-3-(3,4-dihydroxyphenyl)lactate + (E)-caffeoyl-CoA => (R)-rosmarinate + coenzyme A
- Rhea 22344: (2R)-3-(3,4-dihydroxyphenyl)lactate + (E)-caffeoyl-CoA = (R)-rosmarinate + CoA
- ModelSEED rxn02420 (Caffeoyl-CoA:3-(3,4-dihydroxyphenyl)lactate 2'-O-caffeoyltransferase; 4-coumaroyl-CoA:4-hydroxyphenyllactic acid 4-coumaroyl transferase; R03374; caffeoyl-CoA:3-(3,4-dihydroxyphenyl)lactate 2'-O-caffeoyl-transferase; caffeoyl-coenzyme A:3,4-dihydroxyphenyllactic acid caffeoyltransferase; rosmarinate synthase; rosmarinic acid synthase): Caffeoyl-CoA + 3-(3,4-Dihydroxyphenyl)lactate = CoA + Rosmarinate
- ModelSEED rxn24342 (RXN-7633.c; Caffeoyl-CoA:3-(3,4-dihydroxyphenyl)lactate 2'-O-caffeoyltransferase): Caffeoyl-CoA + R(+)-3,4-dihydroxyphenyllactate = CoA + Rosmarinate
- ModelSEED rxn31939 (Caffeoyl-CoA:3-(3,4-dihydroxyphenyl)lactate 2'-O-caffeoyltransferase; rxn1261_m): Caffeoyl-CoA + R(+)-3,4-dihydroxyphenyllactate = CoA + Rosmarinate
